MNXR202863: reaction in the MetaNetX namespace

Reaction: reduced [NADPH--hemoprotein reductase] + 15-hydroxy-(5Z,8Z,11Z,13E)-eicosatetraenoate + O2 = oxidized [NADPH--hemoprotein reductase] + 15,20-dihydroxy-(5Z,8Z,11Z,13E)-eicosatetraenoate + H2O
Not balanced or not checked.
Compounds:
- reduced [NADPH--hemoprotein reductase] (MNXM1090405; rheaG:11964)
- 15-hydroxy-(5Z,8Z,11Z,13E)-eicosatetraenoate (MNXM734313; chebi:78832), C20H31O3, charge -1, SMILES CCCCCC(O)/C=C/C=C\C/C=C\C/C=C\CCCC(=O)[O-]
- O2 (MNXM735438; chebi:15379), O2, charge 0, SMILES O=O
- oxidized [NADPH--hemoprotein reductase] (MNXM1090406; rheaG:11965)
- 15,20-dihydroxy-(5Z,8Z,11Z,13E)-eicosatetraenoate (MNXM1410532; chebi:229486), C20H31O4, charge -1, SMILES O=C([O-])CCC/C=C\C/C=C\C/C=C\C=C\C(O)CCCCCO
- H2O (WATER; mnx:WATER), H2O, charge 0, SMILES [H]O[H]

The same reaction in each source database:
- Rhea 78611: 15-hydroxy-(5Z,8Z,11Z,13E)-eicosatetraenoate + reduced [NADPH--hemoprotein reductase] + O2 = 15,20-dihydroxy-(5Z,8Z,11Z,13E)-eicosatetraenoate + oxidized [NADPH--hemoprotein reductase] + H2O + H(+)
